Type: peptide

Targets:
1. B1 receptor [Bdkrb1] (antagonist; pA2 7.0; mouse; PMID 8834490)
2. B1 receptor [Bdkrb1] (antagonist; pKi 8.1; mouse; PMID 8856107)
3. B1 receptor [BDKRB1] (antagonist, selective; pKi 9.1-9.3; human; PMID 9111052, 9313952)
4. B1 receptor [BDKRB1] (antagonist; pIC50 8.9; human; PMID 8063797)

Ligand: [Leu9,des-Arg10]kallidin